High-Throughput Screening of Tyrosine Kinase Inhibitor Cardiotoxicity with Human Induced Pluripotent Stem Cells
High-Throughput Screening of Tyrosine Kinase Inhibitor Cardiotoxicity with Human Induced Pluripotent Stem Cells. Arun Sharma, et al. Sci Transl Med. ;9(377):eaaf2584. PMC5409837, F8

(A) In hiPSC-CMs, receptor tyrosine kinases VEGFR2, PDGFRα, INSR, and IGF1R are upstream of pro-survival signaling pathways. (B) Our results suggest that VEGFR2/PDGFR-inhibiting TKIs upregulate INSR and IGF1R signaling (phosphorylation) to compensate for the loss of VEGFR/PDGFR signaling (phosphorylation). This compensatory effect can augment cardiomyocyte survival during TKI treatment via introduction of exogenous insulin and IGF1 ligands. We observed an increase in the downstream gene expression of non-canonical VEGF-binding receptors and VEGFR pathway members, presumably to compensate for VEGFR2/PDGFR-inhibiting TKI-induced loss in upstream VEGFR signaling (phosphorylation).

Automatic matches of the figure's words to Homo sapiens gene names (unchecked): IGF1, INSR, PDGFRA
Automatic matches of the figure's words to Mus musculus gene names (unchecked): Igf1, Insr, Pdgfra, Igf1r
